Ortholog: aquaporin-10
KEGG ortholog K09878
Symbol: AQP10

[Genes in model organisms]
- Homo sapiens (human): AQP10
- Rattus norvegicus (rat): Aqp10
